MIR365B (Homo sapiens): relations recorded in Comparative Toxicogenomics Database

MIR365B is affected by bisphenol A [PMID 31601247]; chromium(6+) [PMID 35101437]; hydrogen peroxide [PMID 26339600]; paclitaxel [PMID 35134991].